MIBiG BGC0002662: petrichorin A, petrichorin B

Organism: Lentzea flaviverrucosa (NCBI taxon 200379)
Biosynthetic class: NRPS, Type I
Locus: QQAU01000001.1, positions 18792-83330. Evidence linking the locus to the compound: Knock-out studies; Enzymatic assays
Annotation: completeness unknown, quality questionable, entry retired (validation failed).

Compounds
petrichorin A: C67H92Cl2N18O18, 1506.6214 Da; class Macrocyclic; moieties chlorinated, dimeric; SMILES O=C1N2[C@@](C[C@H](O)CN2)([H])C(N[C@@H](COC)C(N[C@H]([C@H](C)O)C(N3[C@](C[C@]4(O)[C@@]3([H])NC5=C4C=C(C6=CC(Cl)=C(N[C@]7([H])[C@@]8(O)C[C@](C(N[C@H](C)C(N9[C@@H](CCCN9)C(N[C@H]([C@H](C)O)C(N(C)[C@@H](C)C%10=O)=O)=O)=O)=O)([H])N7C([C@@H]%11N%10NCCC%11)=O)C8=C6)C(Cl)=C5)([H])C(N[C@H]([C@@H](C)CC)C(N%12[C@H]1CCCN%12)=O)=O)=O)=O)=O; bioactivity: cytotoxic at 20.25 nanomolar; structure evidence: NMR [doi:10.1073/pnas.2117941119]
petrichorin B: C70H98Cl2N18O20, 1580.6582 Da; class Macrocyclic; moieties chlorinated, dimeric; SMILES O=C1N2[C@@](C[C@H](O)CN2)([H])C(N[C@@H](COC)C(N[C@H]([C@H](C)O)C(N3[C@](C[C@]4(O)[C@@]3([H])NC5=C4C=C(C6=C(Cl)C=C(N[C@]7([H])[C@@]8(O)C[C@](C(N[C@H]([C@@H](C)CC)C(N9[C@@H](CCCN9)C(N%10[C@@](C[C@H](O)CN%10)([H])C(N[C@@H](COC)C%11=O)=O)=O)=O)=O)([H])N7C([C@@H]([C@H](C)O)N%11)=O)C8=C6)C(Cl)=C5)([H])C(N[C@H]([C@@H](C)CC)C(N%12[C@H]1CCCN%12)=O)=O)=O)=O)=O; bioactivity: cytotoxic at 35.32 nanomolar; structure evidence: NMR [doi:10.1073/pnas.2117941119]

Genes, in cluster order
DFR72_10123 (RDI34276.1; 421 aa, - strand): oxygen-dependent protoporphyrinogen oxidase. predicted role: biosynthetic, additional
DFR72_10124 (RDI34277.1; 310 aa, - strand): UbiA prenyltransferase family protein
DFR72_10125 (RDI34278.1; 214 aa, - strand): methyltransferase family protein. predicted role: biosynthetic, additional
DFR72_10126 (RDI34279.1; 372 aa, - strand): dTDP-4-amino-4,6-dideoxygalactose transaminase. predicted role: biosynthetic, additional; domains DegT_DnrJ_EryC1
DFR72_10127 (RDI34280.1; 381 aa, - strand): dTDP-4-amino-4,6-dideoxygalactose transaminase. predicted role: biosynthetic, additional; domains DegT_DnrJ_EryC1
DFR72_10128 (RDI34281.1; 344 aa, + strand): putative dehydrogenase
DFR72_10129 (RDI34282.1; 272 aa, + strand): sugar phosphate isomerase/epimerase
DFR72_10130 (RDI34283.1; 406 aa, + strand): acetylornithine deacetylase/succinyl-diaminopimelate desuccinylase-like protein. predicted role: biosynthetic, additional
DFR72_10131 (RDI34284.1; 349 aa, + strand): LDH2 family malate/lactate/ureidoglycolate dehydrogenase
DFR72_10132 (RDI34285.1; 293 aa, + strand): putative dehydrogenase. predicted role: biosynthetic, additional
DFR72_10133 (RDI34286.1; 133 aa, + strand): hypothetical protein
DFR72_10134 (RDI34287.1; 182 aa, - strand): Ca2+-binding EF-hand superfamily protein
DFR72_10135 (RDI34288.1; 415 aa, - strand): nucleotide sugar dehydrogenase. predicted role: biosynthetic, additional
DFR72_10136 (RDI34289.1; 103 aa, - strand): hypothetical protein
DFR72_10137 (RDI34290.1; 92 aa, + strand): hypothetical protein
DFR72_10138 (RDI34291.1; 575 aa, + strand): LPXTG-motif cell wall-anchored protein
DFR72_10139 (RDI34292.1; 303 aa, - strand): carbamate kinase
DFR72_10140 (RDI34293.1; 330 aa, - strand): ornithine carbamoyltransferase. predicted role: biosynthetic, additional
DFR72_10141 (RDI34294.1; 414 aa, - strand): arginine deiminase
DFR72_10142 (RDI34295.1; 456 aa, - strand): amino acid/polyamine/organocation transporter (APC superfamily). predicted role: biosynthetic, additional
DFR72_10143 (RDI34296.1; 70 aa, - strand): phospholipase D-like protein
DFR72_10144 (RDI34297.1; 203 aa, - strand): CBS domain protein
DFR72_10145 (RDI34298.1; 228 aa, - strand): CBS domain protein
DFR72_10146 (RDI34299.1; 331 aa, + strand): nitroreductase family protein. predicted role: biosynthetic, additional; domains PF00881
DFR72_10147 (RDI34300.1; 748 aa, + strand): phosphoenolpyruvate synthase. predicted role: biosynthetic, additional; domains PPDK_N
DFR72_10148 (RDI34301.1; 336 aa, + strand): glyceraldehyde 3-phosphate dehydrogenase
DFR72_10149 (RDI34302.1; 171 aa, - strand): menaquinone-dependent protoporphyrinogen oxidase
DFR72_10150 (RDI34303.1; 164 aa, + strand): menaquinone-dependent protoporphyrinogen oxidase
DFR72_10151 (RDI34304.1; 269 aa, + strand): hypothetical protein
DFR72_10152 (RDI34305.1; 133 aa, + strand): hypothetical protein
DFR72_10153 (RDI34306.1; 87 aa, - strand): DNA-binding FrmR family transcriptional regulator
DFR72_10154 (RDI34307.1; 132 aa, + strand): uncharacterized protein (DUF302 family)
DFR72_10155 (RDI34308.1; 442 aa, - strand): two-component system sensor histidine kinase BaeS. predicted role: regulatory
DFR72_10156 (RDI34309.1; 225 aa, - strand): DNA-binding response OmpR family regulator. predicted role: regulatory
DFR72_10157 (RDI34310.1; 214 aa, + strand): hypothetical protein
DFR72_10158 (RDI34311.1; 282 aa, - strand): hypothetical protein
DFR72_10159 (RDI34312.1; 191 aa, - strand): rhodanese-related sulfurtransferase. predicted role: biosynthetic, additional
DFR72_10160 (RDI34313.1; 463 aa, - strand): glyoxylase-like metal-dependent hydrolase (beta-lactamase superfamily II). predicted role: biosynthetic, additional
DFR72_10161 (RDI34314.1; 61 aa, - strand): hypothetical protein
DFR72_10162 (RDI34315.1; 753 aa, - strand): heavy metal-(Cd/Co/Hg/Pb/Zn)-translocating P-type ATPase. predicted role: other
DFR72_10163 (RDI34316.1; 169 aa, - strand): nucleotide-binding universal stress UspA family protein
DFR72_10164 (RDI34317.1; 406 aa, - strand): uncharacterized membrane protein (DUF4010 family)
DFR72_10165 (RDI34318.1; 64 aa, - strand): uncharacterized protein DUF1918
DFR72_10166 (RDI34319.1; 155 aa, + strand): nucleotide-binding universal stress UspA family protein
DFR72_10167 (RDI34320.1; 292 aa, - strand): nucleotide-binding universal stress UspA family protein
DFR72_10168 (RDI34321.1; 189 aa, - strand): CBS domain protein
DFR72_10169 (RDI34322.1; 230 aa, - strand): hypothetical protein
DFR72_10170 (RDI34323.1; 89 aa, + strand): uncharacterized protein DUF1876
DFR72_10171 (RDI34324.1; 72 aa, + strand): putative membrane protein
DFR72_10172 (RDI34325.1; 559 aa, - strand): histidine kinase/DNA gyrase B/HSP90-like ATPase. predicted role: regulatory
DFR72_10173 (RDI34326.1; 331 aa, + strand): nitroreductase family protein. predicted role: biosynthetic, additional; domains PF00881
DFR72_10174 (RDI34327.1; 457 aa, - strand): metallo-beta-lactamase family protein
DFR72_10175 (RDI34328.1; 230 aa, + strand): universal stress protein family protein
DFR72_10176 (RDI34329.1; 171 aa, + strand): hypothetical protein
DFR72_10177 (RDI34330.1; 461 aa, - strand): uncharacterized protein DUF4389
DFR72_10178 (RDI34331.1; 150 aa, - strand): nucleotide-binding universal stress UspA family protein
DFR72_10179 (RDI34332.1; 144 aa, - strand): nucleotide-binding universal stress UspA family protein
DFR72_10180 (RDI34333.1; 183 aa, + strand): thiosulfate dehydrogenase [quinone] large subunit
DFR72_10181 (RDI34334.1; 197 aa, - strand): hypothetical protein
DFR72_10182 (RDI34335.1; 131 aa, + strand): hypothetical protein
DFR72_10183 (RDI34336.1; 268 aa, - strand): polyphosphate kinase 2
DFR72_10184 (RDI34337.1; 841 aa, - strand): cation-transporting ATPase F. predicted role: other
DFR72_10185 (RDI34338.1; 131 aa, - strand): CBS domain protein
DFR72_10186 (RDI34339.1; 149 aa, - strand): nucleotide-binding universal stress UspA family protein
DFR72_10187 (RDI34340.1; 858 aa, - strand): acyl-CoA synthetase (NDP forming)
DFR72_10188 (RDI34341.1; 167 aa, - strand): nucleotide-binding universal stress UspA family protein
DFR72_10189 (RDI34342.1; 65 aa, + strand): hypothetical protein
ltzA (DFR72_10824): non-ribosomal-peptide synthetase
ltzB (DFR72_10825): acyl-CoA dehydrogenase
ltzC (DFR72_10826): type II thioesterase
ltzD (DFR72_10827): non-ribosomal-peptide synthetase
ltzE (DFR72_10828): non-ribosomal-peptide synthetase
ltzF (DFR72_10829): L-ornithine N5-monooxygenase
ltzG (DFR72_10830): MbtH protein
ltzH (DFR72_10831): cytochrome P450
ltzI (DFR72_10832): hypothetical protein
ltzJ (DFR72_10833): hypothetical protein
ltzK (DFR72_10834): multidrug ABC transporter ATPase
ltzL (DFR72_10835): ABC transporter permease protein
ltzM (DFR72_10836): tryptophan halogenase
ltzN (DFR72_10837): tryptophan halogenase
ltzO (DFR72_10838): flavin reductase
ltzP (DFR72_10839): SARP transcriptional regulator
ltzQ (DFR72_10840): O-methyltransferase
ltzR (DFR72_10841): cytochrome P450
ltzS (DFR72_10842): cytochrome P450
ltzT (DFR72_10843): N-hydroxy-L-ornithine cyclase
ltzU (DFR72_10844): non-ribosomal-peptide synthetase
ltzV (DFR72_10845): non-ribosomal-peptide synthetase

Enzyme order: ltzD -> [ltzE+lztA+ltzN] => cyclo(D-allo-Ile, L-Piz, D-(4S-OH)-Piz, L-O-methyl-Ser, D-Thr, L-6-Cl-HPIC) (C1CNN2[C@@H](C(N[C@H](C(N[C@@H](C(N[C@H](C(N[C@@H](C(N3[C@H](C2=O)CCCN3)=O)[C@H](CC)C)=O)CC2=CNC3C=C(Cl)C=CC2=3)=O)[C@@H](O)C)=O)COC)=O)C1), left monomer of petrichorin A (makes a precursor) [PMID 35439047]
Enzyme order: ltzU -> [ltzV+ltzA+ltzM] => cyclo(D-Ala, L-Piz, D-Thr, L-N-methyl-Ala, D-Piz, L-7-Cl-HPIC) (N1[C@@H](CC2=CNC3C(Cl)=CC=CC2=3)C(N[C@H](C)C(N2NCCC[C@H]2C(N[C@H]([C@@H](O)C)C(N(C)[C@@H](C)C(N2NCCC[C@@H]2C1=O)=O)=O)=O)=O)=O), right monomer of petrichorin A (makes a precursor) [PMID 35439047]

References: PMID 35439047, doi:10.1073/pnas.2117941119